A drug

Properties
  Source: Achyranthes fauriei, Achyranthes bidentata, Achyranthes
  Component: Saponin, Potassium salt, Mucilaginous, Ecdysterone, Inokosterone, Ecdysone, Mucilage

Efficacy
  Antiallergic, Antitumor

This drug is Achyranthes root (JP19).
KEGG drug D06722

Classification
  Therapeutic category of drugs in Japan > 5  Crude drugs and Chinese medicine formulations > 51  Crude drugs > 510  Crude drugs > 5100  Crude drugs
  Risk category of Japanese OTC drugs > Second-class OTC drugs > Crude drugs > Achyranthes root
  Risk category of Japanese OTC drugs > Third-class OTC drugs > Crude drugs > Achyranthes root
  Traditional Chinese Medicine in Japan > Crude drugs > Drugs for blood > Drugs for removing blood stasis
  Crude drugs > Dicot plants: others > Amaranthaceae (amaranth family)
  Drugs listed in the Japanese Pharmacopoeia > Crude drugs

Comment
  Amaranthaceae (amaranth family) Achyranthes fauriei, Achyranthes bidentata root
  Major component: Ecdysterone
  Therapeutic category: 5100
  Product: D06722<JP>

Cross-references
  PubChem: 47208373
